Curated chemical-gene interactions, Comparative Toxicogenomics Database
Organism: Bos taurus

Effects on cell and tissue processes:
- [the compound results in decreased methanogenesis] which results in decreased abundance of Methane, in Stomach, Ruminant (PMID 25184838, 26020199)
- the compound affects modulation by host of symbiont process, in Stomach, Ruminant (PMID 34024597)
- the compound affects modulation by host of symbiont transcription, in Stomach, Ruminant (PMID 36100950)

Compound: 3-nitrooxypropanol (MeSH C000603069)
